PGRMC1-SCAP complex
Homo sapiens, CORUM

Functions: endoplasmic reticulum; cholesterol homeostasis
Purification: coimmunoprecipitation; cross-linking study
Reference: PMID 15782218

Subunits (2):
- PGRMC1 (progesterone receptor membrane component 1): Membrane-associated progesterone receptor component 1
- SCAP (SREBF chaperone): Sterol regulatory element-binding protein cleavage-activating protein
